Serotonin
Cavia, Comparative Toxicogenomics Database, MeSH D012701

Effects on cell and tissue processes:
- Serotonin results in increased vasoconstriction, in Basilar Artery (PMID 1436655)
